A glycan

Properties:
  Mass: 707.6
  Composition: (Gal)2 (Glc)1 (GlcNAc)1

Classification:
  Glycan epitopes [br08111.html]

The glycan described above: nLc4
KEGG glycan G00536
Also called: Lacto-N-neotetraose; LNneoT; LNnT; (Gal)2 (Glc)1 (GlcNAc)1

References:
  Wang WT and Zopf D. Liquid ion-exchange chromatography under pressure of milk oligosaccharides using a pulsed amperometric detector. Carbohydr Res 189:1-11 (1989) PMID:2776132
  Chaturvedi P et al. Fucosylated human milk oligosaccharides vary between individuals and over the course of lactation. Glycobiology 11:365-72 (2001) PMID:11425797
  Schakel K et al. 6-Sulfo LacNAc, a novel carbohydrate modification of PSGL-1, defines an inflammatory type of human dendritic cells. Immunity 17:289-301 (2002) PMID:12354382
  Murata T et al. Kinetic studies on endo-beta-galactosidase by a novel colorimetric assay and synthesis of N-acetyllactosamine-repeating oligosaccharide beta-glycosides using its transglycosylation activity. Eur J Biochem 270:3709-19 (2003) PMID:12950254
  Donald AS and Feeney J. Separation of human milk oligosaccharides by recycling chromatography. First isolation of lacto-N-neo-difucohexaose II and 3'-Galactosyllactose from this source. Carbohydr Res 178:79-91 (1988) PMID:3274083
  Kobata A. The third chains of living organisms--a trail of glycobiology that started from the third floor of building 4 in NIH. Arch Biochem Biophys 426:107-21 (2004) PMID:15158661
